Alpha-ribazole biosynthesis in Corynebacterium glutamicum (strain R)

Class: Nucleoside biosynthesis

Sub-pathway: alpha-ribazole from 5,6-dimethylbenzimidazole
Step 1 of 2: Nicotinate-nucleotide--dimethylbenzimidazole phosphoribosyltransferase, gene cobT (cgR_2081), UniProt A4QFR5, EC 2.4.2.21
  5,6-dimethylbenzimidazole + nicotinate beta-D-ribonucleotide = alpha-ribazole 5'-phosphate + nicotinate + H(+) [RHEA:11196]
  Evidence for the pathway: by sequence model
